Hydroxysteroid dehydrogenase-like protein 1 (gene HSDL1, UniProt A5PJF6, BMDBP02684)

Organism: Bos taurus
Type: enzyme
General function: Involved in binding

Associated metabolites
NADP